Octopamine
Canis lupus familiaris, Comparative Toxicogenomics Database, MeSH D009655

Effects on cell and tissue processes:
- Octopamine results in increased lipid catabolic process, in Adipocytes, White (PMID 10344530)
